phosphopantothenate biosynthesis II

Source: MetaCyc pathway diagram

Identifier: PWY-3961

Processes:
1. 2-dehydropantolactone + NADPH + H+ => (R)-pantolactone + NADP+
2. β-alanine + (R)-pantolactone => H+ + (R)-pantothenate
3. (R)-pantothenate + ATP => ADP + (R)-4'-phosphopantothenate + H+
   catalysed by: hPanK3; pantothenate kinase; hPanK4; hPanK; pantothenate kinase 1; CoaA (needs or is activated by Mg2+) (inhibited by coenzyme A, N7-Pan, N5-Pan); hPANK2
